Pathway figure: Targeting the NLRP3 inflammasome in kidney disease: molecular mechanisms, pathogenic roles, and emerging small-molecule therapeutics
Paper: Targeting the NLRP3 inflammasome in kidney disease: molecular mechanisms, pathogenic roles, and emerging small-molecule therapeutics. Yanfang Luo, et al. Front Immunol. 2025 Nov 20;16(NA). PMC12675237, F3
Automatic matches of the figure's words to Homo sapiens gene names (unchecked): GSDMA, ERVK-8, ERVK-10, ERVK-9, ERVK-21, ERVK-18, ERVK-25, ERVK-24, ERVK-19, CASP1, CASP2, CASP4, CASP5, CASP6, CASP8, CASP9, CASP10, CASP12, CASP14, CASP3, CASP7

Caption: Key steps of pyroptosis mediated by gasdermin (GSDM) family proteins, organized into two major pathways: pathway 1—inflammasome-dependent GSDM activation and pyroptosis; inflammasome activation—stimuli trigger the assembly and activation of inflammasomes. GSDM cleavage: Activated inflammasomes recruit and activate inflammatory caspases (or other proteases), which cleave gasdermin (GSDM) into its C-terminal (GSDM-CT) and N-terminal (GSDM-NT) domains. Mitochondrial damage and pore formation: GSDM-NT translocates to the plasma membrane. Concurrently, reactive oxygen species (ROS) induce mitochondrial damage, further promoting GSDM-NT–mediated pore (GSDM pore) formation in the plasma membrane. Pyroptotic cell death: Pore formation disrupts osmotic balance, leading to cellular swelling, release of intracellular contents, and ultimately pyroptosis. Pathway 2: Protease-dependent GSDM activation and ESCRT-mediated pore repair–associated pyroptosis; GSDM cleavage: specific proteases directly cleave gasdermin (GSDM), generating GSDM-CT and GSDM-NT. Pore formation and Ca²+ influx: GSDM-NT forms pores in the plasma membrane, triggering Ca²+ influx. ESCRT-mediated pore repair and shedding: The influx of Ca²+ recruits the ESCRT (endosomal sorting complex required for transport) machinery, which attempts to repair the pores. During this repair process, pore-containing membrane regions are shed (“shedding”), yet pyroptosis still ensues. In summary, this figure comprehensively depicts the core mechanisms of pyroptosis involving GSDM cleavage, pore formation, and ESCRT complex–mediated modulation, highlighting the central paradigm of pyroptosis: “pore formation → (attempted repair) → cell death”
